Saccharolytic fermentation of dietary non-digestible carbohydrates into short chain fatty acids (SCFAs) by gut microbiota
Female Gut and Genital Tract Microbiota-Induced Crosstalk and Differential Effects of Short-Chain Fatty Acids on Immune Sequelae. Emmanuel Amabebe, et al. Front Immunol. 2020;11:2184. PMC7511578, F2

Saccharolytic fermentation of dietary non-digestible carbohydrates into short chain fatty acids (SCFAs) by gut microbiota. A cross feeding of intermediate metabolites between species exists. Acetate produced by Bifidobacterium spp. is utilized by Firmicutes (F. prausnitzii, Roseburia, Anaerostipes, Eubacterium) to produce butyrate (). Lactate, succinate and 1, 2-propanediol do not usually accumulate to high levels in the colon of healthy adult humans due to their utilization by the propionate and butyrate-producing species (, ). Deficiency of these species and their metabolic by-products permits a “leaky gut” with transfer of bacteria and lipopolysaccharide to systemic circulation. A plausible hematogenous spread of these pathogen-associated molecular patterns to the genital tract or global induction of systemic inflammation can lead to genital tract infection/inflammation and unfavorable gynecological/reproductive outcomes (). Furthermore, translocation of gut microbial species to the vagina and consequent high levels of vaginal SCFA production alters the vaginal microbiota leading to infection (). AP, acrylate pathway; bat, butyryl-CoA:acetyl-CoA transferase; bk, butyrate kinase; DHAP, dihydroxyacetone phosphate; EMP, glycolytic Embden-Meyerhof-Parnas pathway; PEP, phosphoenolpyruvate; PP, propandiol pathway; PPP, pentose-phosphate pathway; SP, succinate pathway; WLP, Wood–Ljungdahl pathway. Adapted with permission from: Tungland ().
